Text mining of the figure suggests these Homo sapiens genes: DPYD, TYMS, MTHFR

Caption: Fluoropyrimidines (5-fluorouracil and the oral prodrug capecitabine and tegafur) are for the 90% rapidly catabolized in the liver, whereas only 10% is anabolized by forming metabolites responsible for the drug mechanism of action. The rate-limiting step of 5-FU catabolism is catalyzed by dihydropyrimidine dehydrogenase (DPYD) with the synthesis of dihydrofluorouracil (DHFU) and subsequent metabolic reactions lead to the synthesis of inactive compounds excreted by the urinary tract. The main mechanism of action of fluoropyrimidines includes the interaction by either direct or indirect mechanisms, with normal nucleoside biosynthesis. In fact, when active metabolites produced as FUTP, FdUTP, FdUMP are embedded as analogues of pyrimidines in RNA and DNA synthesis, they break the nucleic acid filaments by promoting apoptosis in cancer cells. FdUMP furthermore inhibit the thymidylate synthase (TYMS) enzyme by forming a covalent ternary complex. The inhibition of this reaction not only interrupts the biosynthesis of DNA nucleotides but also interferes with the folate cycle. In this last pathway methylene tetrahydrophilate reductase (MTHFR) is the key enzyme of transmetilation reactions: methyl groups derived from the folate pool in fact permits homocysteine-methionine reconversion by recycling the methyl group bound to Vitamin B12 as a cofactor. DPYD - dihydropyrimidine dehydrogenase; DHFU - dihydrofluorouracil; FUTP - fluorouridine triphosphate; FdUTP - fluorodeoxyuridine triphosphate; FdUMP - fluorouridine monophosphate; TYMS - thymidylate synthase; MTHFR - methylene tetrahydrophilate reductase.
Paper: SNPs in predicting clinical efficacy and toxicity of chemotherapy: walking through the quicksand. Raffaele Palmirotta, et al. Oncotarget. 2018 May 18;9(38):25355-25382. PMC5982750, F1
Pathway figure: Fluoropyrimidines pathway
